Glycan: GM1b
KEGG glycan G00125
Also called: (Gal)2 (GalNAc)1 (Glc)1 (Neu5Ac)1 (Cer)1

Properties:
  Mass: 980.9 (Cer)
  Composition: (Gal)2 (GalNAc)1 (Glc)1 (Neu5Ac)1 (Cer)1

Pathways:
  Glycosphingolipid biosynthesis - ganglio series (map00604)
  Metabolic pathways (map01100)

Classification:
  Lipids > SP  Sphingolipids > SP06 Acidic glycosphingolipids > SP0601 Gangliosides
